phosphatidylinositol 5-phosphate
Mus musculus, Comparative Toxicogenomics Database, MeSH C113567

Effects on cell and tissue processes:
- phosphatidylinositol 5-phosphate affects cell cycle, in Erythroid Cells, Cell Line, Tumor (PMID 11463365)
